(Pro)renin receptor in the kidney: function and significance
(Pro)renin receptor in the kidney: function and significance. Gertrude Arthur, et al. Am J Physiol Regul Integr Comp Physiol. 2021 Apr 1;320(4):R377-R383. PMC8238150, F1

Influence of renal prorenin receptor (PRR) on water and sodium homeostasis and blood pressure. A: in the principal cells of the collecting duct, the binding of vasopressin (AVP) to the vasopressin receptor (V2R) stimulates cAMP and upregulates PRR [via the activation of the prostaglandin (PGE2) pathway], which increases of the expression of aquaporin (AQP2) and water reabsorption. The intercalated cells secrete soluble PRR (sPRR) that binds to the frizzled-8 (FZD8) /LDL receptor related protein 6 (LRP6), increases AQP2 gene expression, and participates in water reabsorption in the principal cells. Both PRR and sPRR bind prorenin and renin and increase ANG II generation, which, in turn, stimulates angiotensin type 1 receptor (AT1R) and influences AQP2 trafficking. PRR influences Na+ homeostasis and blood pressure regulation via modulation of epithelial Na+ channel (ENaC) expression. B: PRR, via ERK1/2 signaling, has proinflammatory and fibrotic effects in podocyte and mesangial, and proximal tubule cells. C: PRR activates ERK1/2 pathway in the macula densa (MD) cells, which increases the synthesis of prostaglandin (PGE2) via the activation of cyclooxygenase-2 (COX2) and PGE-synthetase (mPEG-1), and increases (pro)renin release by juxtaglomerular cells.

Possible Homo sapiens genes, matched automatically to the figure's text: AQP2, AVP, AGT, LRP6, MT-CO2, MPEG1
